MNXR196953: reaction in the MetaNetX namespace

Reaction: (2R,6Z)-2-hydroxy-6-(hydroxymethylidene)-2,5-dimethylcyclohex-4-ene-1,3-dione + NAD(P) + H2O = NAD(P)H + 2,4-Dihydroxy-3,6-dimethylbenzaldehyde + O2
Not balanced or not checked.
Compounds:
- (2R,6Z)-2-hydroxy-6-(hydroxymethylidene)-2,5-dimethylcyclohex-4-ene-1,3-dione (MNXM1368552; metacycM:CPD-18147), C9H10O4, charge 0, SMILES CC1=CC(=O)[C@@](C)(O)C(=O)/C1=C\O
- NAD(P) (MNXM137; metacycM:NAD-P-OR-NOP), C21H25N7O14P2*, charge -1, SMILES [*]O[C@@H]1[C@H](O)[C@@H](COP(=O)([O-])OP(=O)([O-])OC[C@H]2O[C@@H]([N+]3=CC=CC(C(N)=O)=C3)[C@H](O)[C@@H]2O)O[C@H]1N1C=NC2=C(N)N=CN=C21
- H2O (WATER; mnx:WATER), H2O, charge 0, SMILES [H]O[H]
- NAD(P)H (MNXM162231; metacycM:NADH-P-OR-NOP), C21H26N7O14P2*, charge -2, SMILES [*]O[C@@H]1[C@H](O)[C@@H](COP(=O)([O-])OP(=O)([O-])OC[C@H]2O[C@@H](N3C=CCC(C(N)=O)=C3)[C@H](O)[C@@H]2O)O[C@H]1N1C=NC2=C1N=CN=C2N
- 2,4-Dihydroxy-3,6-dimethylbenzaldehyde (MNXM164253; chebi:226409), C9H10O3, charge 0, SMILES CC1=CC(O)=C(C)C(O)=C1C=O
- O2 (MNXM735438; chebi:15379), O2, charge 0, SMILES O=O
EC numbers: 1.14.13

The same reaction in each source database:
- MetaCyc RXN-16826: 3-methylorcinaldehyde + dioxygen + NAD(P)H + H+ => (2R,6Z)-2-hydroxy-6-(hydroxymethylidene)-2,5-dimethylcyclohex-4-ene-1,3-dione + NAD(P)+ + H2O
